RSU1 (Ras suppressor protein 1)
Signalling relations curated in SPIKE. Organism: Homo sapiens.

Interacts with: ILK (Y2H) [PMID 17145710, 17353931]; ACP6 (IP) [PMID 17353931]